Type: small molecule
Organism: Homo sapiens

Curated causal relations that act on it:
MBOAT7 (Membrane-bound acylglycerophosphatidylinositol O-acyltransferase MBOAT7) down-regulates the quantity of [this small molecule] by chemical modification.
  Evidence (PMID 18772128; in vitro): The cycle of deacylation and reacylation of phospholipids plays a critical role in regulating availability of arachidonic acid for eicosanoid production. The major yeast lysophospholipid acyltransferase, Ale1p, is related to mammalian membrane-bound O-acyltransferase (MBOAT) proteins. MBOAT7 is a lysophosphatidylinositol acyltransferase with remarkable specificity for arachidonoyl-CoA. MBOAT5 and MBOAT7 are particularly susceptible to inhibition by thimerosal. Human neutrophils express mRNA for these four enzymes, and neutrophil microsomes incorporate arachidonoyl chains into phosphatidylinositol, phosphatidylcholine, PS, and phosphatidylethanolamine in a thimerosal-sensitive manner. These results strongly implicate MBOAT5 and MBOAT7 in arachidonate recycling, thus regulating free arachidonic acid levels and leukotriene synthesis in neutrophils.

Regulated entity: 2-acyl-sn-glycero-3-phospho-D-myo-inositol
Identifier: CHEBI:62746